N-Acetyl-D-Glucosamine phosphotransferase system transporter (PA3760); also called nagF

Organism: Pseudomonas aeruginosa PAO1
Location: Cytoplasmic
General function: phosphorylation, phosphoenolpyruvate-dependent sugar phosphotransferase system, N-acetylglucosamine transport
Specific function: transferase activity, transferring phosphorus-containing groups, catalytic activity